Widespread distribution of hmf genes in Proteobacteria reveals key enzymes for 5-hydroxymethylfurfural conversion
Widespread distribution of hmf genes in Proteobacteria reveals key enzymes for 5-hydroxymethylfurfural conversion. Raúl A. Donoso, et al. Comput Struct Biotechnol J. 2021;19:2160-2169. PMC8091172, F1

Predicted metabolic pathways of HMF and furfural in Cupriavidus and Pseudomonas species converged toward FA as central intermediate. The diagram of reconstructed pathways has been adapted and integrated from previous reports , , . FA conversion into α-ketoglutaric acid is accomplished by hmfABCDE-encoded enzymes constituting the lower pathway. HMFCA and FFCA dehydrogenase activities would be encoded by psfG and psfA genes, respectively. HmfH, HMF/furfural oxidoreductase; HmfFG, FDCA decarboxylase; HmfD, furoyl-CoA synthetase; HmfABC, furoyl-CoA dehydrogenase; HmfE, 2-oxoglutaryl-CoA hydrolase. HMF, 5-hydroxymethylfurfural; HMFCA, 5-hydroxymethyl-2-furancarboxylic acid; FFCA, 5-formylfuran carboxylic acid; FDCA, 2,5-furandicarboxylic acid; FA, furoic acid.
